Automatic matches of the figure's words to Homo sapiens gene names (unchecked): PARK3, APP, CDK5, HTT, SP1

Caption: Crosstalk between dysregulation of metal ions and pathological proteins in neurodegenerative diseases. Excessive iron affects α-synuclein aggregation, while misfolded α-synuclein accelerates iron deposition. There are two copper-binding sites in the N-terminus of α-synuclein that increase its aggregation. Silencing CTR1 can decrease the phosphorylation and aggregation of α-synuclein. PARK9 deficiency induces increased zinc levels and α-synuclein aggregation. Manganese can indirectly stimulate the expression of α-synuclein through activating the ERK1/2 MAPK pathway. On the other hand, α-synuclein aggregation could enhance manganese-induced neurotoxicity through the NF-κB pathway. The binding of IRP to iron inhibits the IRE, which increases the expression of APP. APP can be cleaved by β- and γ-secretase in early endosomes to form Aβ in the amyloidogenic pathway. On one hand, excessive metal ions induce increased levels of Aβ monomers; on the other hand, metal ions can bind to Aβ and promote its aggregation. Iron, copper, and zinc enhance tau phosphorylation by activating CDK5, GSK-3β, or MAPKs and inactivating PP-2A activity to accelerate the formation of NFTs. Manganese exposure promotes the development of ALS. Additionally, partial deficiency of SOD2 significantly exacerbates motor deficits. Iron dysregulation induced by SOD1G93A is mediated by impairment of the Akt/FOXO3a signaling pathway. Meanwhile, increased levels of copper, zinc, and metallothioneins-I/II/III are observed in SOD1G93A mice. Copper has the ability to bind with the N-terminus of HTT proteins, thereby promoting their aggregation. Mutant HTT can lead to a deficiency in neuronal manganese, which affects arginase activity. Additionally, mutant HTT inhibits the binding of Sp1 to the promoter of the ZnT3 gene, resulting in decreased levels of synaptic vesicular zinc in the hippocampus, cortex, and striatum. This figure was created with BioRender.com/q53d457
Paper: Homeostasis and metabolism of iron and other metal ions in neurodegenerative diseases. Leilei Chen, et al. Signal Transduct Target Ther. 2025;10(NA). PMC11788444, F5
Pathway figure: Crosstalk between dysregulation of metal ions and pathological proteins in neurodegenerative diseases
